Ortholog: Sopolycivirus RNA-directed RNA polymerase
KEGG ortholog K26698
Symbol: ORF5

Functional classification:
* KEGG Orthology (KO) > Not Included in Pathway or Brite > Unclassified: genetic information processing > Viral proteins
